Fgfbp1 (MGI:MGI:1096350)
GO-CAM causal activity model. Organism: Mus musculus.

Annotated activities:
- Fgfbp1 has fibroblast growth factor binding; input Fgf10 [physical interaction: PMID 15806171]
- Fgfbp1 has fibroblast growth factor binding; input Fgf7 [physical interaction: PMID 15806171]
- Fgfbp1 has fibroblast growth factor binding; input Fgf22 [physical interaction: PMID 15806171]
- Fgfbp1 acts causally upstream of or within positive regulation of fibroblast growth factor receptor signaling pathway [genetic interaction: PMID 15806171]
- Fgfbp1 acts causally upstream of or within positive regulation of cell population proliferation [genetic interaction: PMID 15806171]
Other statements:
- Fgfbp1 (located in cell surface (part of keratinocyte)) [direct assay: PMID 15806171]
- Fgfbp1 (located in extracellular region (part of keratinocyte)) [direct assay: PMID 15806171]